Kluyveromyces_marxianus-GEM: Galactose metabolism
Organism: Kluyveromyces marxianus
7 reactions and 7 genes.

1. UDP-glucose 4-epimerase (r_0092), EC 5.1.3.2
   UDP-D-glucose <-> UDP-D-galactose  (cytoplasm)
   Genes: GAL10 [KLMA_20332]

2. UDP-glucose:alpha-D-galactose-1-phosphate uridylyltransferase (r_0093), EC 2.7.7.12
   alpha-D-galactose 1-phosphate + UDP-D-glucose <-> D-glucose 1-phosphate + UDP-D-galactose  (cytoplasm)
   Genes: GAL7 [KLMA_20331]

3. Lactose galactohydrolase (r_0095), EC 3.2.1.23, 3.2.1.108
   H2O + lactose -> alpha-D-glucose + D-galactose  (cytoplasm)
   Genes: LAC4 [KLMA_30009]

4. ATP:D-galactose 1-phosphotransferase (r_0094), EC 2.7.1.6
   ATP + D-galactose -> ADP + alpha-D-galactose 1-phosphate + H+  (cytoplasm)
   Genes: GAL1 [KLMA_20333]

5. Raffinose fructohydrolase (r_0096), EC 3.2.1.26
   H2O + raffinose -> D-fructose + melibiose  (extracellular)
   Genes: INU1 [KLMA_10518]

6. ATP:D-tagatose-6-phosphate 1-phosphotransferase (r_0097), EC 2.7.1.11, 2.7.1.56, 2.7.1.144
   ATP + D-tagatose 6-phosphate -> ADP + D-tagatose 1,6-bisphosphate + H+  (cytoplasm)
   Genes: PFK2 [KLMA_60461] and PFK1 [KLMA_10341]

7. inulin uptake (kestose hydrolysis) (r_0098)
   2 H2O + inulin -> alpha-D-glucose + 2 beta-D-fructose  (extracellular)
   Genes: INU1 [KLMA_10518]